Regulon: UxuR2 regulon
Species: Burkholderia phymatum STM815
Database: RegPrecise 3
Biological process: Glucuronate utilization; Galacturonate utilization
Regulator family: GntR/Others
Regulator locus tag: Bphy_6346, Bphy_5153
Regulog: UxuR2 - Burkholderia
Regulator type: Transcription factor
Size: 17 genes in 5 operons
Method: comparative genomics reconstruction; positions are relative to the first gene's start codon

Regulated operons:
- mglA-Bamb_1227-Bamb_1226-tas-tdh-uxaB. Sites: ATACTGGCTTGACCAAACG at -93 (score 4.8); CAATTGGACTGACCACGCG at -50 (score 5). Genes: mglA (Bphy_6345): sugar ABC transporter, ATP-binding component; Bamb_1227 (Bphy_6344): sugar ABC transport system, permease protein RbsC (TC 3.A.1.2.1); Bamb_1226 (Bphy_6343): sugar ABC transporter, periplasmic ribose-binding protein RbsB (TC 3.A.1.2.1); tas (Bphy_6342): L-fuco-beta-pyranose dehydrogenase; tdh (Bphy_6341): Alcohol dehydrogenase GroES-like; uxaB (Bphy_6340): Altronate oxidoreductase.
- Bphy_5157-mglA-Bphy_5159-Bphy_5160-COG3386-Bphy_5162. Sites: TCGGTGGCCTGACCAAAAC at -117 (score 3.6); CGATTGGCCTGACCGCAGC at -98 (score 3.8). Genes: Bphy_5157: putative simple sugar transport system substrate-binding protein; mglA (Bphy_5158): ABC transporter related; Bphy_5159: inner-membrane translocator; Bphy_5160: inner-membrane translocator; COG3386 (Bphy_5161): gluconolactonase; Bphy_5162: putative ABC transporter.
- uhpC-uxaA-idi. Sites: AAAGTGGCTTGACCACTGG at -261 (score 4.9); AATCTGGTAAGACCACATA at -220 (score 4.5). Genes: uhpC (Bphy_5154): Probable glucarate transporter; uxaA (Bphy_5155): Altronate dehydratase; idi (Bphy_5156): L-lactate dehydrogenase (cytochrome).
- uxuR3-3. Sites: TATGTGGTCTTACCAGATT at -201 (score 4.5); CCAGTGGTCAAGCCACTTT at -160 (score 4.9). Genes: uxuR3-3 (Bphy_5153): Predicted transcriptional regulator for glucuronate/galacturonate utilization, GntR family.
- uxuR2. Sites: CGCGTGGTCAGTCCAATTG at -198 (score 5); CGTTTGGTCAAGCCAGTAT at -155 (score 4.8). Genes: uxuR2 (Bphy_6346): Predicted transcriptional regulator for glucuronate/galacturonate utilization, GntR family.
